EC 3.2.1.20: alpha-glucosidase (BRENDA) (part 17 of 27)
Reaction: Hydrolysis of terminal, non-reducing (1->4)-linked alpha-D-glucose residues with release of D-glucose

Specific activity (continued):
- 120900 µmol/min/mg; Saccharolobus solfataricus [Rolfsmeier 1995]
- 13 µmol/min/mg (purified alpha-glucosidase I); Apis cerana japonica [Wongchawalit 2006]
- 13 µmol/min/mg (purified enzyme); Apis cerana japonica [Wongchawalit 2006]
- 13.56 µmol/min/mg; Penicillium oxalicum [Yamasaki 1977d]
- 131.3 µmol/min/mg; Saccharomyces pastorianus [Needleman 1978]
- 132 µmol/min/mg (purified recombinant wild-type enzyme, substrate 4-nitrophenyl alpha-D-glucoside); Saccharomyces cerevisiae [Yamamoto 2004]
- 1451 µmol/min/mg; Lactobacillus acidophilus [Li 1983]
- 152 µmol/min/mg (enzyme mutant N694A, transglucosylation activity, pH 4.0, 37°C); Aspergillus niger [Ma 2017]
- 155 µmol/min/mg (enzyme mutant N694W, transglucosylation activity, pH 4.0, 37°C); Aspergillus niger [Ma 2017]
- 161 µmol/min/mg (cell-wall-associated enzyme); Saccharomycopsis fibuligera [Reiser 1995]
- 164 µmol/min/mg; Parageobacillus thermoglucosidasius [Suzuki 1976]
- 17 µmol/min/mg (purified isozyme 2, substrate 4-nitrophenyl alpha-D-glucopyranoside); Trichomonas vaginalis [Ter Kuile 2000]
- 175 µmol/min/mg (extracellular enzyme); Saccharomycopsis fibuligera [Reiser 1995]
- 1760 µmol/min/mg (purified enzyme, substrate maltose); Pyrococcus furiosus [Chang 2001]
- 18.8 µmol/min/mg (purified recombinant enzyme, substrate 4-nitrophenyl alpha-D-glucopyranoside); Saccharolobus solfataricus [Martino 2001]
- 185 µmol/min/mg (enzyme mutant N694F, transglucosylation activity, pH 4.0, 37°C); Aspergillus niger [Ma 2017]
- 185 µmol/min/mg (purified enzyme, substrate methyl alpha-D-glucopyranoside); Pyrococcus furiosus [Chang 2001]
- 2-2.5 µmol/min/mg (purified enzyme); Schizosaccharomyces pombe [Okuyama 2005]
- 2.36 µmol/min/mg (purified enzyme); Entamoeba histolytica [Bravo-Torres 2003]
- 2.38 µmol/min/mg (substrate maltopentaose); Caldanaerobacter subterraneus subsp. tengcongensis MB4 [Zhou 2009]
- 2.52 µmol/min/mg; Aspergillus niger [Chen 2010]
- 2.85 µmol/min/mg (substrate maltotriose); Caldanaerobacter subterraneus subsp. tengcongensis MB4 [Zhou 2009]
- 21.3 µmol/min/mg (alpha-glucosidase I); Saccharomyces logos [Chiba 1973]
- 22.5 µmol/min/mg; Mucor racemosus, Zea indurata [Yamasaki 1977b, Chiba 1975]
- 23.5 µmol/min/mg; Homo sapiens [Minamiura 1982]
- 23.6 µmol/min/mg (alpha-glucosidase II); Rattus norvegicus [Muto 1990]
- 24.8 µmol/min/mg; Sus scrofa [Hibi 1976]
- 25.6 µmol/min/mg (purified recombinant enzyme); Hordeum vulgare [Naested 2006]
- 26.1 µmol/min/mg (purified enzyme, substrate nigerose); Mortierella alliacea [Tanaka 2002]
- 284.7 µmol/min/mg; Talaromyces purpureogenus [Yamasaki 1976b]
- 287 µmol/min/mg (purified enzyme, substrate 4-nitrophenyl alpha-D-glucopyranoside); Pyrococcus furiosus [Chang 2001]
- 29.3 µmol/min/mg; Equus caballus [Giudicelli 1980]
- 29.8 µmol/min/mg (purified enzyme, substrate maltose); Mortierella alliacea [Tanaka 2002]
- 3.26 µmol/min/mg (substrate maltose); Caldanaerobacter subterraneus subsp. tengcongensis MB4 [Zhou 2009]
- 3.4 µmol/min/mg (purified enzyme, substrate 4-nitrophenyl alpha-D-glucopyranoside); Mortierella alliacea [Tanaka 2002]
- 3.7 µmol/min/mg (purified recombinant enzyme, substrate 4-nitrophenyl 2-deoxy-alpha-D-glucopyranoside, recombinant enzyme); Aspergillus niger [Ogawa 2006]
- 3.95 µmol/min/mg; Malbranchea cinnamomea [Gupta 1993]
- 30 µmol/min/mg (purified isozyme 1, substrate maltose); Trichomonas vaginalis [Ter Kuile 2000]
- 30.2 µmol/min/mg (purified enzyme, substrate glycogen); Mortierella alliacea [Tanaka 2002]
- 316.8 µmol/min/mg; Aureobasidium pullulans [Saha 1993]
- 32 µmol/min/mg; Homo sapiens [Chadalavada 1997]
- 3280 µmol/min/mg (purified recombinant mutant N258P, substrate maltose); Geobacillus stearothermophilus [Tsujimoto 2007]
- 33.33 µmol/min/mg (purified enzyme); Thermochaetoides thermophila [Giannesi 2006]
- 34.3 µmol/min/mg (purified enzyme, substrate amylopectin); Mortierella alliacea [Tanaka 2002]
- 35.5 µmol/min/mg (maltase); Sus scrofa [Matsui 1983]
- 35.6 µmol/min/mg (purified recombinant enzyme, substrate maltose); Saccharolobus solfataricus [Martino 2001]
- 38.4 µmol/min/mg (purified enzyme); Aplysia fasciata [Andreotti 2006]
- 4.25 µmol/min/mg (purified wild-type enzyme, substrate 4-nitrophenyl 2-deoxy-alpha-D-glucopyranoside, recombinant enzyme); Aspergillus niger [Ogawa 2006]
- 4.4 µmol/min/mg; Rattus norvegicus [Dissous 1981]
- 4.72 µmol/min/mg (4-methylumbelliferyl alpha-D-glucopyranoside as a substrate); Homo sapiens [Yoshimizu 2008]
- 404 µmol/min/mg (purified enzyme, pH 4.5, 70°C); Thermoascus aurantiacus [Carvalho 2010]
- 42 µmol/min/mg; Rattus norvegicus [Reiss 1981]
- 42.7 µmol/min/mg (alpha-glucosidase II); Saccharomyces logos [Chiba 1973]
- 42.9 µmol/min/mg (purified enzyme, substrate soluble starch); Mortierella alliacea [Tanaka 2002]
- 46.8 µmol/min/mg (purified recombinant enzyme, substrate maltose, recombinant enzyme); Aspergillus niger [Ogawa 2006]
- 47.13 µmol/min/mg; Oryza sativa [Yamasaki 1980]
- 492 µmol/min/mg; Vitis vinifera [Peruffo 1978]
- 5.2 µmol/min/mg; Thermoanaerobacter thermohydrosulfuricus [Saha 1991]
- 5.3 µmol/min/mg (purified enzyme, substrate maltitol); Mortierella alliacea [Tanaka 2002]
- 5.72 µmol/min/mg; Rhizobium sp. [Berthelot 1999]
- 5.84 µmol/min/mg (substrate maltose, pH 5.0, 90°C); Pyrobaculum arsenaticum [Jung 2016]
- 5.84 µmol/min/mg (substrate nigerose, pH 5.0, 90°C); Pyrobaculum arsenaticum [Jung 2016]
- 54.3 µmol/min/mg; Zea mays [Matsui 1981]
- 57.8 µmol/min/mg (purified wild-type enzyme, substrate maltose, recombinant enzyme); Aspergillus niger [Ogawa 2006]
- 6.66 µmol/min/mg (purified recombinant enzyme, substrate maltohexaose); Saccharolobus solfataricus [Martino 2001]
- 6.95 µmol/min/mg (purified recombinant enzyme, substrate maltotriose); Saccharolobus solfataricus [Martino 2001]
- 60.6 µmol/min/mg (alpha-glucosidase I); Rattus norvegicus [Muto 1990]
- 64.7 µmol/min/mg (purified alpha-glucosidase II); Bacillus thermoamyloliquefaciens [Kashiwabara 2000]
- 65 µmol/min/mg; Rattus norvegicus [Flanagan 1978]
- 6890 µmol/min/mg (purified recombinant wild-type enzyme, substrate maltose); Geobacillus stearothermophilus [Tsujimoto 2007]
- 7 µmol/min/mg (purified enzyme, substrate kojibiose); Mortierella alliacea [Tanaka 2002]
- 7.9 µmol/min/mg (purified isozyme 1, substrate 4-nitrophenyl alpha-D-glucopyranoside); Trichomonas vaginalis [Ter Kuile 2000]
- 70 µmol/min/mg (purified recombinant wild-type enzyme, substrate maltose); Saccharomyces cerevisiae [Yamamoto 2004]
- 700 µmol/min/mg (purified enzyme); Phaffia rhodozyma [Marin 2006]
- 71.4 µmol/min/mg; [Bacillus] caldovelox [Giblin 1987]
- 76 µmol/min/mg (purified native enzyme); Panicum miliaceum [Yamasaki 2005]
- 7640 µmol/min/mg; Dysdercus peruvianus [Silva 1995]
- 8.3 µmol/min/mg (purified enzyme, substrate amylose); Mortierella alliacea [Tanaka 2002]
- 80 µmol/min/mg; Thermococcus sp. [Piller 1996]
- 81.23 µmol/min/mg; Bacillus sp. (in: Bacteria) [Nakao 1994]
- 9.1 µmol/min/mg (glucoamylase); Sus scrofa [Matsui 1983]
- 9.6 µmol/min/mg (purified enzyme); Aspergillus nidulans [Kato 2002]
- 951 µmol/min/mg (purified enzyme, substrate isomaltose); Pyrococcus furiosus [Chang 2001]
- 97 µmol/min/mg; Fagopyrum esculentum [Kanaya 1976]
- 999.5 µmol/min/mg (purified enzyme, substrate 4-nitrophenyl alpha-D-glucopyranoside); Thermus caldophilus [Nashiru 2001]

Function:
- Leu152, Lys285, and Thr430 are not only important for the thermostability but also related to the substrate binding and catalytic activity of TtGluA; Caldanaerobacter subterraneus subsp. tengcongensis [Zhou 2010]
- enzyme three-dimensional structure, structure homology modeling based on GSJ from Geobacillus sp. HTA-462 (PDB ID 2ZE0), the predicted catalytic triad is comprised by Asp200, Glu257, and Asp327 in Amy112; Alkalihalophilus pseudofirmus [Wang 2017b]
- isomaltose and panose docked at the active site of Aspergillus niger alpha-glucosidase involving the catalytic residues Asp490 and Asp660, putative nucleophile and acid/base catalytic residues, modelling, overview; Aspergillus niger [Casa-Villegas 2017]
- evolution (the enzyme belongs to the glycoside hydrolase family 13, GH13); Alkalihalophilus pseudofirmus [Wang 2017b]
- evolution (the enzyme belongs to the glycoside hydrolase family 31, GH31); Aspergillus niger [Ma 2017]
- malfunction (enzyme mutations cause accumulation of glycogen in lysosomes, resulting in Pompe disease); Homo sapiens [Motabar 2009]
- malfunction (inhibition of the enzyme affects seedling growth and starch degradation, phenotype, overview); Hordeum vulgare [Stanley 2011]
- malfunction mutations in the gene of the enzyme result in reduced activity, effect is a lysosomal storage disorder, Pompe disease; Homo sapiens [Flanagan 2009]
- metabolism (the enzyme is responsible for the final step of starch hydrolysis); Homo sapiens [Jones 2011]
- physiological function (AglA gene disruption mutants grow as well as or almost as well as wild type in sucrose and trehalose but grow more slowly in liquid cultures containing maltose); Sinorhizobium meliloti [Willis 1999]
- physiological function (act in the nucleation step of hemozoin forming); Rhodnius prolixus [Mury 2009]
- physiological function (possible role of enzyme in xylem fluid digestion and in osmoregulation); Quesada gigas [Fonseca 2010]
- physiological function (the C-terminal subunit of maltase-glucoamylase assists alpha-amylase in digesting starch molecules and potentially may compensate for developmental or pathological amylase deficiencies); Homo sapiens [Lin 2012]
- physiological function (the alpha-glucosidase HvAGL97 is the major endosperm enzyme catalyzing the conversion of maltose to glucose but is not required for starch degradation); Hordeum vulgare [Stanley 2011]
- physiological function (the enzyme is involved in maltose and starch metabolism); Sulfolobus acidocaldarius [Choi 2013]
- physiological function (the enzyme is involved in starch degradation); Saccharolobus solfataricus [Haseltine 1999a]

Expression:
- highest amylase production is observed in wheat bran supplemented with nutrient solution (pH 4.0) after 96 hours of cultivation, reaching 144 U/g of dry substrate; Thermoascus aurantiacus [De Oliveira 2016]
- down-regulated (levels of malA mRNA are reduced 4fold as a consequence of yeast extract medium supplementation to sucrose minimal medium); Saccharolobus solfataricus [Haseltine 1999b]
- up-regulated (glycosyl hydrolase production in Sulfolobuis solfataricus requires a trans-acting factor for wild-type levels of expression); Saccharolobus solfataricus [Haseltine 1999a]
- up-regulated (induction when cells which were maintained in sucrose minimal medium with yeast extract are down shifted to sucrose minimal medium without yeast extract addtion); Saccharolobus solfataricus [Haseltine 1999b]
- up-regulated (the transcription level of malA is increased 3fold upon the addition of maltose or starch to the medium); Sulfolobus acidocaldarius [Choi 2013]

Localisation:
- brush border; Homo sapiens [Sim 2008]
- brush border (brush border membrane vesicles); Rattus norvegicus [Tanabe 2007]
- brush border (the enzyme is anchored to brush border epithelial cells); Homo sapiens [Eskandari 2011]
- cell wall; Oryza sativa [Yamasaki 1987]
- cell wall (associated with); Saccharomycopsis fibuligera [Reiser 1995]
- chloroplast (alpha-glucosidase 3); Pisum sativum [Beers 1990]
- cytoplasm; Lactobacillus acidophilus, Pyrococcus furiosus, Escherichia coli, Haloquadratum walsbyi [Li 1983, Constantino 1990, Paul 2008, Cuebas-Irizarry 2017]
- cytosol; Saccharolobus solfataricus [Schiraldi 2000]
- endoplasmic reticulum; Candida albicans [Frade-Perez 2010]
- endoplasmic reticulum (the isozymes are endoplasmic reticulum processing alpha-glucosidases); Rattus norvegicus [Hakamata 2005]
- extracellular; Paecilomyces variotii, Bacillus licheniformis, Lipomyces starkeyi, Tetrahymena pyriformis, Bacillus sp. (in: Bacteria), Paenibacillus amylolyticus, Aspergillus niger, Parageobacillus thermoglucosidasius, Aspergillus fumigatus, Thermococcus sp., Malbranchea cinnamomea, Mortierella alliacea, Schizosaccharomyces pombe, Phaffia rhodozyma, Geobacillus sp., Aspergillus niveus, Cyberlindnera fabianii, Thermoascus aurantiacus [O'Mahony 1987, Kelly 1986, Kelly 1985, Banno 1985, Thirunavukkarasu 1984, Kelly 1983, Kelly 1980, Rudick 1979, Suzuki 1976, Rudick M.J.; Elbein 1974, Piller 1996, Gupta 1993, Tanaka 2002, Chang 2001, Okuyama 2005, Marin 2006, Coleri 2009, da Silva 2009, Kato 2011, De Oliveira 2016, Casa-Villegas 2017, Zhao 2017]
- extracellular (alpha-glucosidase 1 and 2); Pisum sativum [Beers 1990]
- extracellular (neutral alpha-glucosidase secreted from the epididymis); Mus musculus [Martini 2007]
- extracellular (primarily an intracellular enzyme); Pyrococcus furiosus [Brown 1990]
- extracellular (secretion); Trichoderma viride [Shanmugam 2001]
- extracellular (secretory enzyme); Apis cerana indica [Kaewmuangmoon 2013]

References:
[Muto 1990] Muto, N.; Nakamura, T.; Yamamoto, I. Enzymatic formation of a nonreducing L-ascorbic acid alpha-glucoside: purification and properties of alpha-glucosidases catalyzing site-specific transglucosylation from rat small intestine (1990), J. Biochem., 107, 222-227.
[Yamasaki 1987] Yamasaki, Y.; Konno, H. Purification and properties of wall-bound alpha-glucosidase from suspension-cultured rice cells (1987), Agric. Biol. Chem., 51, 3239-3244.
[Giblin 1987] Giblin, M.; Kelly, C.T.; Fogarty, W.M. Thermostable alpha-glucosidase produced by Bacillus caldovelox DSM411 (1987), Can. J. Microbiol., 33, 614-618.
[O'Mahony 1987] O'Mahony, M.R.; Kelly, C.T.; Fogarty, W.M. Purification and characterization of the extracellular maltase of Paecilomyces varioti CMI 16196 (1987), Biotechnol. Lett., 9, 317-322.
[Kelly 1986] Kelly, C.T.; Giblin, M.; Fogarty, W.M. Resolution, purification, characterization of two extracellular glucohydrolases, alpha-glucosidase and maltase, of Bacillus licheniformis (1986), Can. J. Microbiol., 32, 342-347.
[Kelly 1985] Kelly, C.T.; Moriarty, M.E.; Fogarty, W.M. Thermostable extracellular alpha-amylase and alpha-glucosidase of Lipomyces starkeyi (1985), Appl. Microbiol. Biotechnol., 22, 352-358.
[Banno 1985] Banno, Y.; Nozawa, Y. Purification and characterization of lysosomal alpha-glucosidase secreted by eukaryote Tetrahymena (1985), J. Biochem., 97, 409-418.
[Thirunavukkarasu 1984] Thirunavukkarasu, M.; Priest, F.G. Purification and characterization of an extracellular and a cellular alpha-glucosidase from Bacillus licheniformis (1984), J. Gen. Microbiol., 130, 3135-3141.
[Li 1983] Li, K.B.; Chan, K.Y. Production and properties of alpha-glucosidase from Lactobacillus acidophilus (1983), Appl. Environ. Microbiol., 46, 1380-1387.
[Kelly 1983] Kelly, C.T.; O'Reilly, F.; Fogarty, W.M. Extracellular alpha-glucosidase of an alkalophilic microorganism, Bacillus sp. ATCC 21591 (1983), FEMS Microbiol. Lett., 20, 55-59.
[Reiss 1981] Reiss, U.; Sacktor, B. Kidney brush border membrane maltase: purification and properties (1981), Arch. Biochem. Biophys., 209, 342-348.
[Matsui 1981] Matsui, H.; Yazawa, I.; Chiba, S. Purification and substrate specificity of sweet corn alpha-glucosidase (1981), Agric. Biol. Chem., 45, 887-894.
[Kelly 1980] Kelly, C.T.; Heffernan, M.E.; Fogarty, W.M. A novel alpha-glucosidase produced by Bacillus amylolyticus (1980), Biotechnol. Lett., 2, 351-356.
[Yamasaki 1980] Yamasaki, Y.; Suzuki, Y. Two forms of alpha-glucosidase from rice seeds at the milky stage (1980), Agric. Biol. Chem., 44, 707-715.
[Rudick 1979] Rudick, M.J.; Fitzgerald, Z.E.; Rudick, V.L. Intra- and extracellular forms of alpha-glucosidase from Aspergillus niger (1979), Arch. Biochem. Biophys., 193, 509-520.
[Peruffo 1978] Peruffo, A.D.B.; Renosto, F.; Pallavicini, C. alpha-Glucosidase from grape berries: partial purification and characterization (1978), Planta, 142, 195-201.
[Needleman 1978] Needleman, R.B.; Federoff, H.J.; Eccleshall, T.R.; Buchferer, B.; Marmur, J. Purification and characterization of an alpha-glucosidase from Saccharomyces carlsbergensis (1978), Biochemistry, 17, 4657-4661.
[Yamasaki 1977b] Yamasaki, Y.; Suzuki, Y.; Ozawa, J. Purification and properties of alpha-glucosidase from Mucor racemosus (1977), Agric. Biol. Chem., 41, 1553-1558.
[Yamasaki 1977d] Yamasaki, Y.; Suzuki, Y.; Ozawa, J. Purification and properties of alpha-glucosidase from Penicillium oxalicum (1977), Agric. Biol. Chem., 41, 1451-1458.
[Kanaya 1976] Kanaya, K.I.; Chiba, S.; Shimomura, T.; Nishi, K. Improved method for purification of buckwheat alpha-glucosidase and some kinetic properties (1976), Agric. Biol. Chem., 40, 1929-1936.
[Suzuki 1976] Suzuki, Y.; Yuki, T.; Kishigami, T.; Abe, S. Purification and properties of extracellular alpha-glucosidase of a thermophile, Bacillus thermoglucosidius KP 1006 (1976), Biochim. Biophys. Acta, 445, 386-397.
[Yamasaki 1976b] Yamasaki, Y.; Suzuki, Y.; Ozawa, J. Purification and properties of alpha-glucosidase from Penicillium purpurogenum (1976), Agric. Biol. Chem., 40, 669-676.
[Chiba 1975] Chiba, S.; Shimomura, T. Purification and some properties of flint corn alpha-glucosidase (1975), Agric. Biol. Chem., 39, 1033-1040.
[Rudick M.J.; Elbein 1974] Rudick M.J.; Elbein, A.D. Glycoprotein enzymes secreted by Aspergillus fumigatus. Purification and properties of alpha-glucosidase (1974), Arch. Biochem. Biophys., 161, 281-290.
[Chiba 1973] Chiba, S.; Saeki, T.; Shimomura, T. Purification and some properties of Saccharomyces logos alpha-glucosidase (1973), Agric. Biol. Chem., 37, 1823-1829.
[Matsui 1983] Matsui, H.; Chiba, S. Purification and some properties of pig liver acid alpha-glucosidase (1983), Agric. Biol. Chem., 47, 707-713.
[Minamiura 1982] Minamiura, N.; Matoba, K.; Nishinaka, H.; Yamamoto, T. Identity of alpha-glucosidase of human kidney with urine F-1 alpha-glucosidase (1982), J. Biochem., 91, 809-816.
[Dissous 1981] Dissous, C.; Ansart, J.F.; Cheron, A.; Krembel, J. Purification of rat liver lysosomal alpha-glucosidase (1981), Anal. Biochem., 116, 35-38.
[Giudicelli 1980] Giudicelli, J.; Emiliozzi, R.; Vannier, C.; de Burlet, G.; Sudaka, P. Purification by affinity chromatography and characterization of a neutral alpha-glucosidase from horse kidney (1980), Biochim. Biophys. Acta, 612, 85-96.
[Flanagan 1978] Flanagan, P.R.; Forstner, G.G. Purification of rat intestinal maltase/glucoamylase and its anomalous dissociation either by heat or by low pH (1978), Biochem. J., 173, 553-563.
[Hibi 1976] Hibi, N.; Chiba, S.; Shimomura, T. Purification and some properties of a neutral alpha-glucosidase from pig serum (1976), Agric. Biol. Chem., 40, 1805-1812.
[Chadalavada 1997] Chadalavada, D.M.; Sivakami, S. Purification and biochemical characterisation of human placental acid alpha-glucosidase (1997), Biochem. Mol. Biol. Int., 42, 1051-1061.
[Reiser 1995] Reiser, V.; Gasperik, J. Purification and characterization of the cell-wall-associated and extracellular alpha-glucosidase from Saccharomyces fibuligera (1995), Biochem. J., 308, 753-760.
[Piller 1996] Piller, K.; Daniel, R.M.; Petach, H.H. Properties and stabilization of an extracellular alpha-glucosidase from the extremely thermophilic archaebacteria Thermococcus strain AN1: enzyme activity at 130¦C (1996), Biochim. Biophys. Acta, 1292, 197-205.
[Rolfsmeier 1995] Rolfsmeier, M.; Blum, P. Purification and characterization of a maltase from the extremely thermophilic crenarchaeote Sulfolobus solfataricus (1995), J. Bacteriol., 177, 482-485.
[Berthelot 1999] Berthelot, K.; Delmotte, F.M. Purification and characterization of an alpha-glucosidase from Rhizobium sp. (Robinia pseudoacacia L.) strain USDA 4280 (1999), Appl. Environ. Microbiol., 65, 2907-2911.
[Beers 1990] Beers, E.P.; Duke, S.H.; Henson, C.A. Partial characterization and subcellular localization of three alpha-glucosidase isoforms in pea (Pisum sativum L.) seedlings (1990), Plant Physiol., 94, 738-744.
[Silva 1995] Silva, C.P.; Terra, W.R. An alpha-glucosidase from perimicrovillar membranes of Dysdercus peruvianus (hemiptera: pyrrhocoridae) midgut cells. Purification and properties (1995), Insect Biochem. Mol. Biol., 25, 487-494.
[Nakao 1994] Nakao, M.; Nakayama, T.; Harada, M.; Kakudo, A.; Ikemoto, H.; Kobayashi, S.; Shibano, Y. Purification and characterization of a Bacillus sp. SAM1606 thermostable alpha-glucosidase with transglucosylation activity (1994), Appl. Microbiol. Biotechnol., 41, 337-343.
[Saha 1991] Saha, B.C.; Zeikus, J.G. Characterization of thermostable alpha-glucosidase from Clostridium thermosulfuricum 39E (1991), Appl. Microbiol. Biotechnol., 35, 568-571.
[Saha 1993] Saha, B.C.; Bothast, R.J. Production and characteristics of an intracellular alpha-glucosidase from a color variant strain of Aureobasidium pullulans (1993), Curr. Microbiol., 27, 73-77.
[Constantino 1990] Constantino, H.R.; Brown, S.H.; Kelly, R.M. Purification and characterization of an alpha-glucosidase from a hyperthermophilic archaebacterium, Pyrococcus furiosus, exhibiting a temperature optimum of 105 to 115¦C (1990), J. Bacteriol., 172, 3654-3660.
[Gupta 1993] Gupta, A.K.; Gautam, S.P. Purification and properties of an extracellular alpha-glucosidase from the thermophilic fungus Malbranchea sulfurea (1993), J. Gen. Microbiol., 139, 963-967.
[Bravo-Torres 2003] Bravo-Torres, J.C.; Calvo-Mendez, C.; Flores-Carreon, A.; Lopez-Romero, E. Purification and biochemical characterization of a soluble alpha-glucosidase from the parasite Entamoeba histolytica (2003), Antonie van Leeuwenhoek, 84, 169-178.
[Kato 2002] Kato, N.; Suyama, S.; Shirokane, M.; Kato, M.; Kobayashi, T.; Tsukagoshi, N. Novel alpha-glucosidase from Aspergillus nidulans with strong transglycosylation activity (2002), Appl. Environ. Microbiol., 68, 1250-1256.
[Kashiwabara 2000] Kashiwabara, S.I.; Azuma, S.; Tsuduki, M.; Suzuki, Y. The primary structure of the subunit in Bacillus thermoamyloliquefaciens KP1071 molecular weight 540,000 homohexameric alpha-glucosidase II belonging to the glycosyl hydrolase family 31 (2000), Biosci. Biotechnol. Biochem., 64, 1379-1393.
[Tanaka 2002] Tanaka, Y.; Aki, T.; Hidaka, Y.; Furuya, Y.; Kawamoto, S.; Shigeta, S.; Ono, K.; Suzuki, O. Purification and characterization of a novel fungal alpha-glucosidase from Mortierella alliacea with high starch-hydrolytic activity (2002), Biosci. Biotechnol. Biochem., 66, 2415-2423.
[Shanmugam 2001] Shanmugam, V.; Sriram, S.; Babu, S.; Nandakumar, R.; Raguchander, T.; Balasubramanian, P.; Samiyappan, R. Purification and characterization of an extracellular alpha-glucosidase protein from Trichoderma viride which degrades a phytotoxin associated with sheath blight disease in rice (2001), J. Appl. Microbiol., 90, 320-329.
[Nashiru 2001] Nashiru, O.; Koh, S.; Lee, S.Y.; Lee, D.S. Novel alpha-glucosidase from extreme thermophile Thermus caldophilus GK24 (2001), J. Biochem. Mol. Biol., 34, 347-354.
[Ter Kuile 2000] Ter Kuile, B.H.; Hrdy, I.; Sanchez, L.B.; Muller, M. Purification and specificity of two alpha-glucosidase isoforms of the parasitic protist Trichomonas vaginalis (2000), J. Eukaryot. Microbiol., 47, 440-442.
[Martino 2001] Martino, A.; Schiraldi, C.; Fusco, S.; Di Lernia, I.; Costabile, T.; Pellicano, T.; Marotta, M.; Generoso, M.; van der Oost, J.; Sensen, C.W.; Charlebois, R.L.; Moracci, M.; Rossi, M.; De Rosa, M. Properties of the recombinant alpha-glucosidase from Sulfolobus solfataricus in relation to starch processing (2001), J. Mol. Catal. B, 11, 787-794.
[Chang 2001] Chang, S.T.; Parker, K.N.; Bauer, M.W.; Kelly, R.M. alpha-Glucosidase from Pyrococcus furiosus (2001), Methods Enzymol., 330, 260-269.
[Okuyama 2005] Okuyama, M.; Tanimoto, Y.; Ito, T.; Anzai, A.; Mori, H.; Kimura, A.; Matsui, H.; Chiba, S. Purification and characterization of the hyper-glycosylated extracellular alpha-glucosidase from Schizosaccharomyces pombe (2005), Enzyme Microb. Technol., 37, 472-480.
[Hakamata 2005] Hakamata, W.; Muroi, M.; Kadokura, K.; Nishio, T.; Oku, T.; Kimura, A.; Chiba, S.; Takatsuki, A. Aglycon specificity profiling of alpha-glucosidases using synthetic probes (2005), Bioorg. Med. Chem. Lett., 15, 1489-1492.
[Yamamoto 2004] Yamamoto, K.; Nakayama, A.; Yamamoto, Y.; Tabata, S. Val216 decides the substrate specificity of alpha-glucosidase in Saccharomyces cerevisiae (2004), Eur. J. Biochem., 271, 3414-3420.
[Ogawa 2006] Ogawa, M.; Nishio, T.; Minoura, K.; Uozumi, T.; Wada, M.; Hashimoto, N.; Kawachi, R.; Oku, T. Recombinant alpha-glucosidase from Aspergillus niger. Overexpression by Emericella nidulans, purification and characterization (2006), J. Appl. Glycosci., 53, 13-16.
[Andreotti 2006] Andreotti, G.; Giordano, A.; Tramice, A.; Mollo, E.; Trincone, A. Hydrolyses and transglycosylations performed by purified alpha-D-glucosidase of the marine mollusc Aplysia fasciata (2006), J. Biotechnol., 122, 274-284.
[Yamasaki 2005] Yamasaki, Y.; Fujimoto, M.; Kariya, J.; Konno, H. Purification and characterization of an alpha-glucosidase from germinating millet seeds (2005), Phytochemistry, 66, 851-857.
[Naested 2006] Naested, H.; Kramhoft, B.; Lok, F.; Bojsen, K.; Yu, S.; Svensson, B. Production of enzymatically active recombinant full-length barley high pI alpha-glucosidase of glycoside family 31 by high cell-density fermentation of Pichia pastoris and affinity purification (2006), Protein Expr. Purif., 46, 56-63.
[Marin 2006] Marin, D.; Linde, D.; Lobato, M.F. Purification and biochemical characterization of an alpha-glucosidase from Xanthophyllomyces dendrorhous (2006), Yeast, 23, 117-125.
[Tanabe 2007] Tanabe, G.; Yoshikai, K.; Hatanaka, T.; Yamamoto, M.; Shao, Y.; Minematsu, T.; Muraoka, O.; Wang, T.; Matsuda, H.; Yoshikawa, M. Biological evaluation of de-O-sulfonated analogs of salacinol, the role of sulfate anion in the side chain on the alpha-glucosidase inhibitory activity (2007), Bioorg. Med. Chem., 15, 3926-3937.
[Wongchawalit 2006] Wongchawalit, J.; Yamamoto, T.; Nakai, H.; Kim, Y.M.; Sato, N.; Nishimoto, M.; Okuyama, M.; Mori, H.; Saji, O.; Chanchao, C.; Wongsiri, S.; Surarit, R.; Svasti, J.; Chiba, S.; Kimura, A. Purification and characterization of alpha-glucosidase I from Japanese honeybee (Apis cerana japonica) and molecular cloning of its cDNA (2006), Biosci. Biotechnol. Biochem., 70, 2889-2898.
[Schiraldi 2000] Schiraldi, C.; Martino, A.; Acone, M.; Di Lernia, I.; Di Lazzaro, A.; Marulli, F.; Generoso, M.; Carteni, M.; De Rosa, M. Effective production of a thermostable alpha-glucosidase from Sulfolobus solfataricus in Escherichia coli exploiting a microfiltration bioreactor (2000), Biotechnol. Bioeng., 70, 670-676.
[Tsujimoto 2007] Tsujimoto, Y.; Tanaka, H.; Takemura, R.; Yokogawa, T.; Shimonaka, A.; Matsui, H.; Kashiwabara, S.; Watanabe, K.; Suzuki, Y. Molecular determinants of substrate recognition in thermostable alpha-glucosidases belonging to glycoside hydrolase family 13 (2007), J. Biochem., 142, 87-93.
[Sim 2008] Sim, L.; Quezada-Calvillo, R.; Sterchi, E.E.; Nichols, B.L.; Rose, D.R. Human intestinal maltase-glucoamylase: crystal structure of the N-terminal catalytic subunit and basis of inhibition and substrate specificity (2008), J. Mol. Biol., 375, 782-792.
[Giannesi 2006] Giannesi, G.C.; Polizeli, M.de L.; Terenzi, H.F.; Jorge, J.A. A novel alpha-glucosidase from Chaetomium thermophilum var. coprophilum that converts maltose into trehalose: Purification and partial characterisation of the enzyme (2006), Process Biochem., 41, 1729-1735.
[Martini 2007] Martini, A.C.; Molina, R.I.; Vincenti, L.M.; Santillan, M.E.; Stutz, G.; Ruiz, R.D.; Fiol de Cuneo, M. Neutral alpha-glucosidase activity in mouse: a marker of epididymal function? (2007), Reprod. Fertil. Dev., 19, 563-568.
[Yoshimizu 2008] Yoshimizu, M.; Tajima, Y.; Matsuzawa, F.; Aikawa, S.; Iwamoto, K.; Kobayashi, T.; Edmunds, T.; Fujishima, K.; Tsuji, D.; Itoh, K.; Ikekita, M.; Kawashima, I.; Sugawara, K.; Ohyanagi, N.; Suzuki, T.; Togawa, T.; Ohno, K.; Sakuraba, H. Binding parameters and thermodynamics of the interaction of imino sugars with a recombinant human acid alpha-glucosidase (alglucosidase alfa): insight into the complex formation mechanism (2008), Clin. Chim. Acta, 391, 68-73.
[Coleri 2009] Coleri, A.; Cokmus, C.; Ozcan, B.; Akkoc, N.; Akcelik, M. Isolation of alpha-glucosidase-producing thermophilic bacilli from hot springs of Turkey (2009), Mikrobiologiia, 78, 68-78.
[Paul 2008] Paul, S.; Chaudhuri, T. K. Chaperone mediated solubilization of 69-kDa recombinant maltodextrin glucosidase in Escherichia coli (2008), J. Appl. Microbiol., 104, 35-41.
[Frade-Perez 2010] Frade-Perez, M.D.; Hernandez-Cervantes, A.; Flores-Carreon, A.; Mora-Montes, H.M. Biochemical characterization of Candida albicans alpha-glucosidase I heterologously expressed in Escherichia coli (2010), Antonie van Leeuwenhoek, 98, 291-298.
[Motabar 2009] Motabar, O.; Shi, Z.D.; Goldin, E.; Liu, K.; Southall, N.; Sidransky, E.; Austin, C.P.; Griffiths, G.L.; Zheng, W. A new resorufin-based alpha-glucosidase assay for high-throughput screening (2009), Anal. Biochem., 390, 79-84.
[da Silva 2009] da Silva, T.M.; Michelin, M.; Damasio, A.R.; Maller, A.; Almeida, F.B.; Ruller, R.; Ward, R.J.; Rosa, J.C.; Jorge, J.A.; Terenzi, H.F.; Polizeli, M.d.e..L. Purification and biochemical characterization of a novel alpha-glucosidase from Aspergillus niveus (2009), Antonie van Leeuwenhoek, 96, 569-578.
[Fonseca 2010] Fonseca, F.V.; Silva, J.R.; Samuels, R.I.; DaMatta, R.A.; Terra, W.R.; Silva, C.P. Purification and partial characterization of a midgut membrane-bound alpha-glucosidase from Quesada gigas (Hemiptera: Cicadidae) (2010), Comp. Biochem. Physiol. B, 155, 20-25.
[Flanagan 2009] Flanagan, J.J.; Rossi, B.; Tang, K.; Wu, X.; Mascioli, K.; Donaudy, F.; Tuzzi, M.R.; Fontana, F.; Cubellis, M.V.; Porto, C.; Benjamin, E.; Lockhart, D.J.; Valenzano, K.J.; Andria, G.; Parenti, G.; Do, H.V. The pharmacological chaperone 1-deoxynojirimycin increases the activity and lysosomal trafficking of multiple mutant forms of acid alpha-glucosidase (2009), Hum. Mutat., 30, 1683-1692.
[Chen 2010] Chen, D.L.; Tong, X.; Chen, S.W.; Chen, S.; Wu, D.; Fang, S.G.; Wu, J.; Chen, J. Heterologous expression and biochemical characterization of alpha-glucosidase from Aspergillus niger by Pichia pastroris (2010), J. Agric. Food Chem., 58, 4819-4824.
[Zhou 2009] Zhou, C.; Xue, Y.; Zhang, Y.; Zeng, Y.; Ma, Y. Recombinant expression and characterization of Thermoanaerobacter tengcongensis thermostable alpha-glucosidase with regioselectivity for high yield isomaltooligosaccharides synthesis (2009), J. Microbiol. Biotechnol., 19, 1547-1556.
[Mury 2009] Mury, F.B.; da Silva, J.R.; Ferreira, L.S.; dos Santos Ferreira, B.; de Souza-Filho, G.A.; de Souza-Neto, J.A.; Ribolla, P.E.; Silva, C.P.; do Nascimento, V.V.; Machado, O.L.; Berbert-Molina, M.A.; Dansa-Petretski, M. Alpha-glucosidase promotes hemozoin formation in a blood-sucking bug: an evolutionary history (2009), PLoS ONE, 4, e6966.
[Jones 2011] Jones, K.; Sim, L.; Mohan, S.; Kumarasamy, J.; Liu, H.; Avery, S.; Naim, H.Y.; Quezada-Calvillo, R.; Nichols, B.L.; Pinto, B.M.; Rose, D.R. Mapping the intestinal alpha-glucogenic enzyme specificities of starch digesting maltase-glucoamylase and sucrase-isomaltase (2011), Bioorg. Med. Chem., 19, 3929-3934.
[Kato 2011] Kato, M.; Kitajima, T.; Iefuji, H. Isolation and characterization of glucoamylase from a wastewater treatment yeast Hansenula fabianii J640, and construction of expression vector (2011), Appl. Microbiol. Biotechnol., 90, 981-987.
[Eskandari 2011] Eskandari, R.; Jones, K.; Rose, D.R.; Pinto, B.M. Selectivity of 3-O-methylponkoranol for inhibition of N- and C-terminal maltase glucoamylase and sucrase isomaltase, potential therapeutics for digestive disorders or their sequelae (2011), Bioorg. Med. Chem. Lett., 21, 6491-6494.
[Zhou 2010] Zhou, C.; Xue, Y.; Ma, Y. Enhancing the thermostability of alpha-glucosidase from Thermoanaerobacter tengcongensis MB4 by single proline substitution (2010), J. Biosci. Bioeng., 110, 12-17.
[Carvalho 2010] Carvalho, A.F.; Boscolo, M.; da Silva, R.; Ferreira, H.; Gomes, E. Purification and characterization of the alpha-glucosidase produced by thermophilic fungus Thermoascus aurantiacus CBMAI 756 (2010), J. Microbiol., 48, 452-459.
[Stanley 2011] Stanley, D.; Rejzek, M.; Naested, H.; Smedley, M.; Otero, S.; Fahy, B.; Thorpe, F.; Nash, R.J.; Harwood, W.; Svensson, B.; Denyer, K.; Field, R.A.; Smith, A.M. The role of alpha-glucosidase in germinating barley grains (2011), Plant Physiol., 155, 932-943.
[Haseltine 1999a] Haseltine, C.; Montalvo-Rodriguez, R.; Carl, A.; Bini, E.; Blum, P. Extragenic pleiotropic mutations that repress glycosyl hydrolase expression in the hyperthermophilic archaeon Sulfolobus solfataricus (1999), Genetics, 152, 1353-1361.
[Brown 1990] Brown, S.H.; Costantino, H.R.; Kelly, R.M. Characterization of amylolytic enzyme activities associated with the hyperthermophilic archaebacterium Pyrococcus furiosus (1990), Appl. Environ. Microbiol., 56, 1985-1991.
[Haseltine 1999b] Haseltine, C.; Montalvo-Rodriguez, R.; Bini, E.; Carl, A.; Blum, P. Coordinate transcriptional control in the hyperthermophilic archaeon Sulfolobus solfataricus (1999), J. Bacteriol., 181, 3920-3927.
[Choi 2013] Choi, K.H.; Hwang, S.; Cha, J. Identification and characterization of MalA in the maltose/maltodextrin operon of Sulfolobus acidocaldarius DSM639 (2013), J. Bacteriol., 195, 1789-1799.
[Lin 2012] Lin, A.H.; Nichols, B.L.; Quezada-Calvillo, R.; Avery, S.E.; Sim, L.; Rose, D.R.; Naim, H.Y.; Hamaker, B.R. Unexpected high digestion rate of cooked starch by the Ct-maltase-glucoamylase small intestine mucosal alpha-glucosidase subunit (2012), PLoS ONE, 7, e35473.
[Kaewmuangmoon 2013] Kaewmuangmoon, J.; Kilaso, M.; Leartsakulpanich, U.; Kimura, K.; Kimura, A.; Chanchao, C. Expression of a secretory alpha-glucosidase II from Apis cerana indica in Pichia pastoris and its characterization (2013), BMC Biotechnol., 13, 16.
[De Oliveira 2016] De Oliveira, A.; Silvestre, M.; Garcia, N.; Alves-Prado, H.; Rodrigues, A.; Paz, M.; Fonseca, G.; Leite, R. Production and catalytic properties of amylases from Lichtheimia ramosa and Thermoascus aurantiacus by solid-state fermentation (2016), ScientificWorldJournal, 2016, 7323875 .
[Willis 1999] Willis, L.; Walker, G. A novel Sinorhizobium meliloti operon encodes an alpha-glucosidase and a periplasmic-binding-protein-dependent transport system for alpha-glucosides (1999), J. Bacteriol., 181, 4176-4184 .
[Casa-Villegas 2017] Casa-Villegas, M.; Marin-Navarro, J.; Polaina, J. Synthesis of isomaltooligosaccharides by Saccharomyces cerevisiae cells expressing Aspergillus niger alpha-glucosidase (2017), ACS omega, 2, 8062-8068 .
[Ma 2017] Ma, M.; Okuyama, M.; Sato, M.; Tagami, T.; Klahan, P.; Kumagai, Y.; Mori, H.; Kimura, A. Effects of mutation of Asn694 in Aspergillus niger alpha-glucosidase on hydrolysis and transglucosylation (2017), Appl. Microbiol. Biotechnol., 101, 6399-6408 .
[Jung 2016] Jung, J.H.; Seo, D.H.; Holden, J.F.; Kim, H.S.; Baik, M.Y.; Park, C.S. Broad substrate specificity of a hyperthermophilic alpha-glucosidase from Pyrobaculum arsenaticum (2016), Food Sci. Biotechnol., 25, 1665-1669 .
[Wang 2017b] Wang, S.; Wang, Q.; Zhou, Y.; Lu, Z.; Zhang, G.; Ma, Y. A new GH13 alpha-glucosidase from alkaliphilic Bacillus pseudofirmus 703 with both exo-alpha-1, 4-glucosidase and oligo-1, 6-glucosidase activities toward amylopectin (2017), Int. J. Biol. Macromol., 101, 973-982 .
[Zhao 2017] Zhao, N.; Xu, Y.; Wang, K.; Zheng, S. Synthesis of isomalto-oligosaccharides by Pichia pastoris displaying the Aspergillus niger alpha-glucosidase (2017), J. Agric. Food Chem., 65, 9468-9474 .
[Cuebas-Irizarry 2017] Cuebas-Irizarry, M.F.; Irizarry-Caro, R.A.; Lopez-Morales, C.; Badillo-Rivera, K.M.; Rodriguez-Minguela, C.M.; Montalvo-Rodriguez, R. Cloning and molecular characterization of an alpha-glucosidase (MalH) from the halophilic archaeon Haloquadratum walsbyi (2017), Life, 7, E46 .